CCL3L1: pathway-derived functional interactions
Reactome functional interaction network. Organism: Homo sapiens.

CCL3L1 is acted on by [expression control] CEBPB, CTCF.
CCL3L1 is functionally linked, without direction, to [same complex, shared input] ACKR2.